One subsystem of iCBG21FR (BioModels MODEL2102050001), a genome-scale metabolic model of Corynebacterium glutamicum ATCC 13032: 22 reactions and 26 genes.

reaction | equation | compartment | EC | gene rule | PMID
Aspartate-semialdehyde dehydrogenase | L-Aspartate 4-semialdehyde + Phosphate + Nicotinamide adenine dinucleotide phosphate ⇌ 4-Phospho-L-aspartate + H+ + Nicotinamide adenine dinucleotide phosphate - reduced | cytosol | 1.2.1.11 | lcl_NC_006958_1_prot_WP_011013506_1_251 | -
Aspartate kinase | ATP + L-Aspartate ⇌ 4-Phospho-L-aspartate + ADP | cytosol | 2.7.2.4 | lcl_NC_006958_1_prot_WP_003855724_1_250 | -
Glycerate kinase | ATP + (R)-Glycerate → H+ + ADP + 3-Phospho-D-glycerate | cytosol | 2.7.1.31 | lcl_NC_006958_1_prot_WP_011014866_1_1973 or lcl_NC_006958_1_prot_WP_080558832_1_1792 | -
Phosphoglycerate dehydrogenase | Nicotinamide adenine dinucleotide + 3-Phospho-D-glycerate → Nicotinamide adenine dinucleotide - reduced + 3-Phosphohydroxypyruvate + H+ | cytosol | 1.1.1.95 | lcl_NC_006958_1_prot_WP_003854094_1_1246 | -
Phosphoserine transaminase | L-Glutamate + 3-Phosphohydroxypyruvate → 2-Oxoglutarate + O-Phospho-L-serine | cytosol | 2.6.1.52 | lcl_NC_006958_1_prot_WP_011013913_1_805 | -
Phosphoserine phosphatase (L-serine) | O-Phospho-L-serine + H2O → L-Serine + Phosphate | cytosol | 3.1.3.3 | lcl_NC_006958_1_prot_WP_003855543_1_403 or lcl_NC_006958_1_prot_WP_003856097_1_1504 or lcl_NC_006958_1_prot_WP_003860289_1_2402 | -
Glycine hydroxymethyltransferase, reversible | 5,6,7,8-Tetrahydrofolate + L-Serine ⇌ 5,10-Methylenetetrahydrofolate + Glycine + H2O | cytosol | 2.1.2.1 | lcl_NC_006958_1_prot_WP_003856790_1_966 | -
L-serine deaminase | L-Serine → Pyruvate + Ammonium | cytosol | 4.3.1.17, 4.3.1.19, 4.3.1.15 | lcl_NC_006958_1_prot_WP_011014022_1_951 or lcl_NC_006958_1_prot_WP_011014507_1_1599 | -
Pyruvate dehydrogenase | Pyruvate + Nicotinamide adenine dinucleotide + Coenzyme A → Nicotinamide adenine dinucleotide - reduced + Acetyl-CoA + CO2 | cytosol | 1.2.1.51, 1.8.1.4, 1.2.4.1, 1.2.1.-, 2.3.1.12 | lcl_NC_006958_1_prot_WP_042383473_1_2879 or (lcl_NC_006958_1_prot_WP_011014958_1_2098 and lcl_NC_006958_1_prot_WP_011014985_1_2132) or (lcl_NC_006958_1_prot_WP_011013602_1_357 and lcl_NC_006958_1_prot_WP_011014958_1_2098 and lcl_NC_006958_1_prot_WP_011014985_1_2132) | -
Pyruvate dehydrogenase (lipoamide) | Pyruvate + Lipoamide + H+ → CO2 + S-Acetyldihydrolipoamide | cytosol | 1.2.4.1 | lcl_NC_006958_1_prot_WP_011013602_1_357 | -
Tryptophan synthase (indoleglycerol phosphate) | C'-(3-Indolyl)-glycerol 3-phosphate + L-Serine → Glyceraldehyde 3-phosphate + H2O + L-Tryptophan | cytosol | 4.2.1.20 | lcl_NC_006958_1_prot_WP_004567953_1_2902 or (lcl_NC_006958_1_prot_WP_004567953_1_2902 and lcl_NC_006958_1_prot_WP_004567954_1_2903) | -
Tryptophan synthase (indole) | Indole + L-Serine → L-Tryptophan + H2O | cytosol | 4.2.1.122, 4.2.1.20 | lcl_NC_006958_1_prot_WP_004567953_1_2902 or (lcl_NC_006958_1_prot_WP_004567953_1_2902 and lcl_NC_006958_1_prot_WP_004567954_1_2903) | -
Phosphoglycerate mutase | D-Glycerate 2-phosphate ⇌ 3-Phospho-D-glycerate | cytosol | 5.4.2.11, 5.4.2.12, 5.4.2.1 | lcl_NC_006958_1_prot_WP_003855496_1_392 or lcl_NC_006958_1_prot_WP_003859605_1_2123 or lcl_NC_006958_1_prot_WP_011013662_1_443 | -
Glycerate kinase | ATP + (R)-Glycerate → H+ + ADP + D-Glycerate 2-phosphate | cytosol | 2.7.1.165, 2.7.1.31 | lcl_NC_006958_1_prot_WP_011014866_1_1973 | -
HSDx | Nicotinamide adenine dinucleotide - reduced + L-Aspartate 4-semialdehyde + H+ → L-Homoserine + Nicotinamide adenine dinucleotide | cytosol | - | lcl_NC_006958_1_prot_WP_003854900_1_1147 | -
Homoserine kinase | L-Homoserine + ATP → O-Phospho-L-homoserine + H+ + ADP | cytosol | 2.7.1.39 | lcl_NC_006958_1_prot_WP_011014183_1_1148 | -
Threonine synthase | O-Phospho-L-homoserine + H2O → L-Threonine + Phosphate | cytosol | 4.2.3.1 | lcl_NC_006958_1_prot_WP_011014964_1_2110 | -
L-threonine deaminase | L-Threonine → Ammonium + 2-Oxobutanoate | cytosol | 4.3.1.19 | lcl_NC_006958_1_prot_WP_003862033_1_2019 or lcl_NC_006958_1_prot_WP_011014022_1_951 or lcl_NC_006958_1_prot_WP_011014507_1_1599 | -
Homoserine dehydrogenase (NADPH) | L-Aspartate 4-semialdehyde + Nicotinamide adenine dinucleotide phosphate - reduced + H+ → L-Homoserine + Nicotinamide adenine dinucleotide phosphate | cytosol | 1.1.1.3 | lcl_NC_006958_1_prot_WP_003854900_1_1147 | -
Pyruvate dehydrogenase (dihydrolipoamide dehydrogenase) reversible | Nicotinamide adenine dinucleotide + Dihydrolipoamide → Nicotinamide adenine dinucleotide - reduced + Lipoamide + H+ | cytosol | 1.8.1.4, 1.8.1.- | lcl_NC_006958_1_prot_WP_011013602_1_357 or lcl_NC_006958_1_prot_WP_011013815_1_665 | -
D-serine deaminase | D-Serine → Pyruvate + Ammonium | cytosol | 4.3.1.18 | lcl_NC_006958_1_prot_WP_011014507_1_1599 | -
Tryptophan synthase (indoleglycerol phosphate) | C'-(3-Indolyl)-glycerol 3-phosphate → Glyceraldehyde 3-phosphate + Indole | cytosol | 4.1.2.8, 4.2.1.20 | lcl_NC_006958_1_prot_WP_004567953_1_2902 or (lcl_NC_006958_1_prot_WP_004567953_1_2902 and lcl_NC_006958_1_prot_WP_004567954_1_2903) | -

Genes: lcl_NC_006958_1_prot_WP_011013506_1_251, lcl_NC_006958_1_prot_WP_003855724_1_250, lcl_NC_006958_1_prot_WP_003856790_1_966, lcl_NC_006958_1_prot_WP_011014866_1_1973, lcl_NC_006958_1_prot_WP_080558832_1_1792, lcl_NC_006958_1_prot_WP_003854900_1_1147, lcl_NC_006958_1_prot_WP_011014183_1_1148, lcl_NC_006958_1_prot_WP_042383473_1_2879, lcl_NC_006958_1_prot_WP_011014958_1_2098, lcl_NC_006958_1_prot_WP_011014985_1_2132, lcl_NC_006958_1_prot_WP_011013602_1_357, lcl_NC_006958_1_prot_WP_011013815_1_665, lcl_NC_006958_1_prot_WP_003854094_1_1246, lcl_NC_006958_1_prot_WP_003855496_1_392, lcl_NC_006958_1_prot_WP_003859605_1_2123, lcl_NC_006958_1_prot_WP_011013662_1_443, lcl_NC_006958_1_prot_WP_011013913_1_805, lcl_NC_006958_1_prot_WP_003855543_1_403, lcl_NC_006958_1_prot_WP_003856097_1_1504, lcl_NC_006958_1_prot_WP_003860289_1_2402, lcl_NC_006958_1_prot_WP_011014507_1_1599, lcl_NC_006958_1_prot_WP_011014022_1_951, lcl_NC_006958_1_prot_WP_003862033_1_2019, lcl_NC_006958_1_prot_WP_011014964_1_2110, lcl_NC_006958_1_prot_WP_004567953_1_2902, lcl_NC_006958_1_prot_WP_004567954_1_2903

Subsystem: G cgb00260